Reaction: ATP + NH3 + UTP <-> ADP + Phosphate + CTP (SABIO-RK)

Bos taurus: CTP synthase (EC 6.3.4.2). Source: Cytidine 5'-triphosphate synthetase of calf liver. Size, polymerization, and reaction stoichiometry (PMID 932036).
  ATP + UTP + NH3 => CTP + Phosphate + ADP; tissue liver; rate law Michaelis-Menten; pH 7.2, 37 °C; concentration(ATP) 0.0008 M, Km(UTP) 0.0005 M, Vmax 1.389e-09 mol s^-1 g^-1
  ATP + UTP + NH3 => ADP + CTP + Phosphate; tissue liver; rate law Michaelis-Menten; pH 7.2, 37 °C; Vmax 3.056e-09 mol s^-1 g^-1, Km(UTP) 0.0002 M, concentration(ATP) 0.0008 M
  ATP + UTP + NH3 => Phosphate + ADP + CTP; tissue liver; rate law Michaelis-Menten; pH 7.2, 37 °C; concentration(ATP) 0.008 M, Km(UTP) 9e-05 M, Vmax 6.111e-09 mol s^-1 g^-1
Escherichia coli: CTP synthase (EC 6.3.4.2). Source: Alternative substrates for wild-type and L109A E. coli CTP Synthases (PMID 15511226).
  NH3 + UTP + ATP => CTP + ADP + Phosphate; rate law Michaelis-Menten; pH 8, 37 °C; concentration(UTP) 0.001 M, Km(NH3) 0.00215 ± 0.00014 M, concentration(NH3) 0.005 to 0.1 M, concentration(ATP) 0.001 M, kcat 9.5 ± 0.53 s^-1, concentration(unknown compound) 0.02 mg/ml, kcat/Km(NH3) 4430 ± 120 M^-1 s^-1
  ATP + NH3 + UTP => CTP + ADP + Phosphate
Escherichia coli: CTP synthase (EC 6.3.4.2), pyrG (P0A7E5). Source: The role of lysine residues 297 and 306 in nucleoside triphosphate regulation of E. coli CTP synthase: inactivation by 2',3'-dialdehyde ATP and mutational analyses (PMID 16427816).
  NH3 + ATP + UTP => Phosphate + ADP + CTP; rate law Hill Cooperativity; recombinant; pH 8, 37 °C; Hill coefficient(ATP) 2.2 ± 0.12, kcat 12.8 ± 0.2 s^-1, concentration(unknown compound) 0.02 to 0.116 mg/ml, concentration(NH3) 0.15 M, concentration(UTP) 0.002 M, concentration(ATP) 0.0001 to 0.004 M, S_half(ATP) 0.000494 ± 2e-05 M
  NH3 + UTP + ATP => Phosphate + ADP + CTP
  UTP + ATP + NH3 => Phosphate + ADP + CTP
  UTP + NH3 + ATP => CTP + ADP + Phosphate; rate law Hill Cooperativity; recombinant; pH 8, 37 °C; concentration(unknown compound) 0.02 to 0.116 mg/ml, kcat 13.7 ± 0.8 s^-1, concentration(NH3) 0.15 M, Hill coefficient(UTP) 1.26 ± 0.14, concentration(UTP) 0.0001 to 0.002 M, concentration(ATP) 0.003 M, S_half(UTP) 0.000281 ± 4.1e-05 M
  ATP + UTP + NH3 => ADP + CTP + Phosphate
  ATP + NH3 + UTP => Phosphate + CTP + ADP
  NH3 + ATP + UTP => CTP + ADP + Phosphate; rate law Michaelis-Menten; recombinant; pH 8, 37 °C; kcat/Km(NH3) 4430 ± 120 M^-1 s^-1, concentration(NH3) 0.0025 to 0.15 M, Km(NH3) 0.00215 ± 0.00014 M, concentration(UTP) 0.001 M, kcat 9.5 ± 0.53 s^-1, concentration(ATP) 0.001 M, concentration(unknown compound) 0.02 to 0.116 mg/ml
  ATP + UTP + NH3 => ADP + CTP + Phosphate; rate law Michaelis-Menten; recombinant; pH 8, 37 °C; concentration(NH3) 0.0025 to 0.15 M, concentration(ATP) 0.003 M, concentration(UTP) 0.002 M, kcat/Km(NH3) 4070 ± 130 M^-1 s^-1, Km(NH3) 0.00279 ± 0.00031 M, kcat 11.3 ± 1.1 s^-1, concentration(unknown compound) 0.02 to 0.116 mg/ml
  NH3 + ATP + UTP => Phosphate + ADP + CTP
  UTP + ATP + NH3 => CTP + Phosphate + ADP
  ATP + UTP + NH3 => ADP + CTP + Phosphate; inhibited by 2',3'-Dialdehyde adenosine 5'-triphosphate; rate law Inhibition; recombinant; pH 8, 25 °C; concentration(2',3'-Dialdehyde adenosine 5'-triphosphate) 0 to 0.008 M, Ki(2',3'-Dialdehyde adenosine 5'-triphosphate) 0.00336 ± 2e-05 M, concentration(UTP) 0.01 M, kinact 0.0009 ± 1.667e-05 s^-1, kinact/Ki(2',3'-Dialdehyde adenosine 5'-triphosphate) 0.2667 M^-1 s^-1, concentration(unknown compound) 0.5 mg/ml
  UTP + NH3 + ATP => ADP + CTP + Phosphate; inhibited by 2',3'-Dialdehyde adenosine 5'-triphosphate
  ATP + UTP + NH3 => ADP + Phosphate + CTP; inhibited by 2',3'-Dialdehyde adenosine 5'-triphosphate
  UTP + ATP + NH3 => ADP + Phosphate + CTP; inhibited by 2',3'-Dialdehyde adenosine 5'-triphosphate; rate law Inhibition; recombinant; pH 8, 25 °C; concentration(unknown compound) 0.5 mg/ml, Ki(2',3'-Dialdehyde adenosine 5'-triphosphate) 0.00336 ± 2e-05 M, concentration(2',3'-Dialdehyde adenosine 5'-triphosphate) 0.002 M, concentration(UTP) 0.01 M, Activation constant(ATP) 0.00039 ± 6e-05 M, concentration(ATP) 0 to 0.003 M, kinact 0.0009 ± 1.667e-05 s^-1
  NH3 + ATP + UTP => ADP + CTP + Phosphate; inhibited by 2',3'-Dialdehyde adenosine 5'-triphosphate
  ATP + UTP + NH3 => Phosphate + CTP + ADP; inhibited by 2',3'-Dialdehyde adenosine 5'-triphosphate
Lactococcus lactis: CTP synthase (EC 6.3.4.2), pyrG (Q9CI75). Source: Thr-431 and Arg-433 are part of a conserved sequence motif of the glutamine amidotransferase domain of CTP synthases and are involved in GTP activation of the Lactococcus lactis enzyme (PMID 12522217).
  NH3 + ATP + UTP => ADP + Phosphate + CTP; rate law Hill Cooperativity; pH 8, 30 °C; S_half(ATP) 0.000137 ± 1e-05 M, Hill coefficient(ATP) 2.1 ± 0.2
  NH3 + UTP + ATP => Phosphate + CTP + ADP
  UTP + NH3 + ATP => CTP + ADP + Phosphate
  ATP + NH3 + UTP => Phosphate + ADP + CTP; rate law Hill Cooperativity; pH 8, 30 °C; Hill coefficient(UTP) 2.2 ± 0.2, S_half(UTP) 7.4e-05 ± 3e-06 M
  UTP + NH3 + ATP => ADP + CTP + Phosphate
  UTP + ATP + NH3 => Phosphate + CTP + ADP
  NH3 + UTP + ATP => Phosphate + ADP + CTP; rate law Substrate inhibition; pH 8, 30 °C; Vmax 0.000145 ± 1.167e-05 mol s^-1 g^-1, Km(NH3) 0.057 ± 0.011 M, concentration(NH3) 0 to 0.5 M, Ki(NH3) 0.242 ± 0.011 M, Hill coefficient(NH3) 4
  NH3 + ATP + UTP => ADP + Phosphate + CTP
Lactococcus lactis: CTP synthase (EC 6.3.4.2), pyrG (Q9CI75). Source: Lid L11 of the glutamine amidotransferase domain of CTP synthase mediates allosteric GTP activation of glutaminase activity (PMID 15670165).
  NH3 + ATP + UTP => CTP + Phosphate + ADP; rate law Hill Cooperativity; recombinant; pH 8, 30 °C; kcat 6.3 ± 0.2 s^-1, concentration(NH3) 0.1 M, concentration(UTP) 0.002 M, Hill coefficient(ATP) 2.1 ± 0.2, specific enz. activity 1.37e-05 ± 9.333e-07 mol s^-1 g^-1, S_half(ATP) 0.000199 ± 1.1e-05 M
  UTP + ATP + NH3 => ADP + Phosphate + CTP
  NH3 + UTP + ATP => Phosphate + CTP + ADP
  NH3 + ATP + UTP => Phosphate + CTP + ADP
  UTP + NH3 + ATP => CTP + ADP + Phosphate
  ATP + NH3 + UTP => CTP + Phosphate + ADP
  NH3 + ATP + UTP => ADP + Phosphate + CTP; rate law Hill Cooperativity; recombinant; pH 8, 30 °C; specific enz. activity 1.37e-05 ± 9.333e-07 mol s^-1 g^-1, kcat 6.3 ± 0.2 s^-1, Hill coefficient(UTP) 1.62 ± 0.05, S_half(UTP) 0.000275 ± 1.4e-05 M, concentration(ATP) 0.002 M, concentration(NH3) 0.1 M
  ATP + UTP + NH3 => ADP + Phosphate + CTP
  NH3 + UTP + ATP => CTP + Phosphate + ADP
  UTP + NH3 + ATP => Phosphate + CTP + ADP
  ATP + NH3 + UTP => ADP + Phosphate + CTP
  UTP + NH3 + ATP => ADP + Phosphate + CTP
  UTP + ATP + NH3 => ADP + CTP + Phosphate; rate law Substrate inhibition; recombinant; pH 8, 30 °C; concentration(UTP) 0.001 M, concentration(ATP) 0.001 M, Ki(NH3) 0.225 ± 0.004 M, kcat 6.3 ± 0.2 s^-1, specific enz. activity 1.37e-05 ± 3.667e-07 mol s^-1 g^-1, Hill coefficient(NH3) 4, Km(NH3) 0.054 ± 0.004 M
  UTP + ATP + NH3 => CTP + Phosphate + ADP
  NH3 + UTP + ATP => Phosphate + ADP + CTP
  NH3 + UTP + ATP => ADP + CTP + Phosphate
  ATP + UTP + NH3 => ADP + CTP + Phosphate
Lactococcus lactis subsp. cremoris: CTP synthase (EC 6.3.4.2), pyrG (O87761). Source: Cloning and verification of the Lactococcus lactis pyrG gene and characterization of the gene product, CTP synthase (PMID 11500486).
  NH3 + ATP + UTP => ADP + CTP + Phosphate; cofactor Mg2+; rate law Michaelis-Menten; recombinant; pH 8, 30 °C; concentration(ATP) 0.001 M, concentration(UTP) 0.001 M, concentration(Mg2+) 0.027 M, concentration(unknown compound) 0.003 to 0.025 mg/ml, Vmax 0.0001268 ± 2.333e-06 mol s^-1 g^-1, concentration(NH3) 0 to 0.01 M, Km(NH3) 0.0429 ± 0.0017 M
Lactococcus lactis subsp. lactis: CTP synthase (EC 6.3.4.2), pyrG (Q9CI75). Source: Competition between ammonia derived from internal glutamine hydrolysis and hydroxylamine present in the solution for incorporation into UTP as catalysed by Lactococcus lactis CTP synthase (PMID 15019842).
  UTP + NH3 + ATP => CTP + Phosphate + ADP; inhibited by (S)-1-Pyrroline-5-carboxylate, GTP; rate law Hyperbolic partial inhibition; pH 8, 30 °C; concentration((S)-1-Pyrroline-5-carboxylate) 0.00025 M, concentration(GTP) 0 to 0.0004 M, rate const. 0.16 ± 0.016 s^-1, rate const. 1.33 ± 0.07 s^-1, concentration(NH3) 0.05 M, concentration(ATP) 0.001 M, Ki(GTP) 0.000142 ± 2.6e-05 M, concentration(UTP) 0.001 M